Arylamine N-acetyltransferase 2 (gene NAT2, UniProt A4Z737, HMDBP09137, locus 8p22)

Organism: Homo sapiens
Type: enzyme
General function: Involved in acetyltransferase activity
Domains: Acetyltransf_2 (PF00797)

Reactions:
Acetyl-CoA+an arylamine = Coenzyme A+an N-acetylarylamine (experimental data)
Paraxanthine = 5-Acetylamino-6-formylamino-3-methyluracil (experimental data; R07940)
reaction R08036 (experimental data)
reaction R08248 (experimental data)
reaction R08250 (experimental data)

Associated metabolites:
Aniline; 3-Aminosalicylic acid

Gene Ontology:
Function: catalytic activity; transferase activity; transferase activity, transferring acyl groups; transferase activity, transferring acyl groups other than amino-acyl groups; acyltransferase activity; acetyltransferase activity
Process: metabolic process